Dinoprostone (part 2 of 2)
Rattus norvegicus, Comparative Toxicogenomics Database, MeSH D015232

- ethyl pyruvate inhibits the reaction [[Phosgene results in increased positive regulation of prostaglandin biosynthetic process] which results in increased abundance of Dinoprostone], in Lung (PMID 21818760)
- ezogabine inhibits the reaction [[Sarin results in increased positive regulation of prostaglandin biosynthetic process] which results in increased abundance of Dinoprostone], in Brain (PMID 32209366)
- [Freund's Adjuvant results in increased positive regulation of prostaglandin biosynthetic process] which results in increased abundance of Dinoprostone, in Serum (PMID 24676467)
- geraniol inhibits the reaction [[Trinitrobenzenesulfonic Acid results in increased positive regulation of prostaglandin biosynthetic process] which results in increased abundance of Dinoprostone], in Colon, Leukocytes (PMID 26165751)
- [Indomethacin results in decreased positive regulation of prostaglandin biosynthetic process] which results in decreased chemical synthesis of Dinoprostone, in Stomach (PMID 11567657)
- [[Lead co-treated with Oxygen deficiency] results in increased positive regulation of prostaglandin biosynthetic process] which results in increased abundance of Dinoprostone, in Submandibular Gland (PMID 25268557)
- [Lead results in increased positive regulation of prostaglandin biosynthetic process] which results in increased abundance of Dinoprostone, in Submandibular Gland (PMID 25268557)
- [nonylphenol results in increased positive regulation of prostaglandin biosynthetic process] which results in increased abundance of Dinoprostone, in Hippocampus (PMID 30481583)
- [[[Oxygen deficiency co-treated with Blood Glucose deficiency] co-treated with rofecoxib] results in decreased positive regulation of prostaglandin biosynthetic process] which results in decreased chemical synthesis of Dinoprostone, in Stomach (PMID 11567657)
- [Oxygen deficiency co-treated with Blood Glucose deficiency] promotes the reaction [[Indomethacin results in decreased positive regulation of prostaglandin biosynthetic process] which results in decreased chemical synthesis of Dinoprostone], in Stomach (PMID 11567657)
- [Oxygen deficiency co-treated with Blood Glucose deficiency] promotes the reaction [[Resveratrol results in decreased positive regulation of prostaglandin biosynthetic process] which results in decreased chemical synthesis of Dinoprostone], in Stomach (PMID 11567657)
- [[Oxygen deficiency co-treated with Blood Glucose deficiency] results in decreased positive regulation of prostaglandin biosynthetic process] which results in decreased chemical synthesis of Dinoprostone, in Stomach (PMID 11567657)
- [Oxygen deficiency results in decreased positive regulation of prostaglandin biosynthetic process] which results in decreased abundance of Dinoprostone, in Gingiva (PMID 25268557)
- [Oxygen deficiency results in increased positive regulation of prostaglandin biosynthetic process] which results in increased abundance of Dinoprostone, in Submandibular Gland (PMID 25268557)
- [Phosgene results in increased positive regulation of prostaglandin biosynthetic process] which results in increased abundance of Dinoprostone, in Lung (PMID 21818760)
- platycodin D inhibits the reaction [[Tetradecanoylphorbol Acetate results in increased positive regulation of prostaglandin biosynthetic process] which results in increased abundance of Dinoprostone], in Peritoneum, Macrophages (PMID 11458457)
- Prodigiosin inhibits the reaction [[Aluminum Chloride results in increased positive regulation of prostaglandin biosynthetic process] which results in increased abundance of Dinoprostone], in Hippocampus (PMID 36447373)
- Resveratrol inhibits the reaction [[Freund's Adjuvant results in increased positive regulation of prostaglandin biosynthetic process] which results in increased abundance of Dinoprostone], in Serum (PMID 24676467)
- [Resveratrol results in decreased positive regulation of prostaglandin biosynthetic process] which results in decreased chemical synthesis of Dinoprostone, in Stomach (PMID 11567657)
- [Rotenone results in increased positive regulation of prostaglandin biosynthetic process] which results in increased abundance of Dinoprostone, in Liver (PMID 28110601)
- [rutecarpine results in increased positive regulation of prostaglandin biosynthetic process] which results in increased chemical synthesis of Dinoprostone, in Colon, Intestinal Mucosa (PMID 18187619)
- [Sarin results in increased positive regulation of prostaglandin biosynthetic process] which results in increased abundance of Dinoprostone, in Brain (PMID 32209366)
- Sulfasalazine inhibits the reaction [[Trinitrobenzenesulfonic Acid results in increased positive regulation of prostaglandin biosynthetic process] which results in increased abundance of Dinoprostone], in Colon, Leukocytes (PMID 26165751)
- [Tetradecanoylphorbol Acetate results in increased positive regulation of prostaglandin biosynthetic process] which results in increased abundance of Dinoprostone, in Peritoneum, Macrophages (PMID 11458457)
- [Trinitrobenzenesulfonic Acid results in increased positive regulation of prostaglandin biosynthetic process] which results in increased abundance of Dinoprostone, in Colon, Leukocytes (PMID 26165751)
- 2-acetoxy-5-(2-4-(trifluoromethyl)phenethylamino)benzoic acid inhibits the reaction [[[Ceruletide co-treated with Lipopolysaccharides] results in increased positive regulation of prostaglandin secretion] which results in increased secretion of Dinoprostone], in Plasma (PMID 22575522)
- [[Ceruletide co-treated with Lipopolysaccharides] results in increased positive regulation of prostaglandin secretion] which results in increased secretion of Dinoprostone, in Plasma (PMID 22575522)
- [[Diethylnitrosamine co-treated with ferric nitrilotriacetate] results in increased positive regulation of prostaglandin secretion] which results in increased secretion of Dinoprostone, in Serum (PMID 30098279)
- [dinitrophenyl-human serum albumin conjugate results in increased positive regulation of prostaglandin secretion] which results in increased secretion of Dinoprostone, in Mast Cells, Cell Line (PMID 26376734)
- Hesperidin inhibits the reaction [[[Diethylnitrosamine co-treated with ferric nitrilotriacetate] results in increased positive regulation of prostaglandin secretion] which results in increased secretion of Dinoprostone], in Serum (PMID 30098279)
- licarin A inhibits the reaction [[dinitrophenyl-human serum albumin conjugate results in increased positive regulation of prostaglandin secretion] which results in increased secretion of Dinoprostone], in Mast Cells, Cell Line (PMID 26376734)
- [lipopolysaccharide, Escherichia coli O111 B4 results in increased positive regulation of prostaglandin secretion] which results in increased secretion of Dinoprostone, in Blood (PMID 29731490)
- Sulfasalazine inhibits the reaction [[lipopolysaccharide, Escherichia coli O111 B4 results in increased positive regulation of prostaglandin secretion] which results in increased secretion of Dinoprostone], in Blood (PMID 29731490)
- Dinoprostone inhibits the reaction [gamma-Aminobutyric Acid results in decreased positive regulation of urine volume], in Cerebral Ventricles (PMID 651014)
- Dinoprostone promotes the reaction [Norepinephrine results in decreased positive regulation of urine volume], in Cerebral Ventricles (PMID 651014)
- Dinoprostone results in decreased positive regulation of urine volume, in Cerebral Ventricles (PMID 651014)
- Dinoprostone results in increased positive regulation of urine volume, in Cerebral Ventricles (PMID 651014)
- diphloretin phosphate inhibits the reaction [Dinoprostone results in decreased positive regulation of urine volume], in Cerebral Ventricles (PMID 651014)
- diphloretin phosphate inhibits the reaction [Dinoprostone results in increased positive regulation of urine volume], in Cerebral Ventricles (PMID 651014)
- Phentolamine inhibits the reaction [Dinoprostone results in decreased positive regulation of urine volume], in Cerebral Ventricles (PMID 651014)
- Phentolamine inhibits the reaction [Dinoprostone results in increased positive regulation of urine volume], in Cerebral Ventricles (PMID 651014)
- [Polyphloretin Phosphate co-treated with Dinoprostone] results in decreased positive regulation of urine volume, in Cerebral Ventricles (PMID 651014)
- Polyphloretin Phosphate inhibits the reaction [Dinoprostone results in increased positive regulation of urine volume], in Cerebral Ventricles (PMID 651014)
- Polyphloretin Phosphate promotes the reaction [Dinoprostone results in decreased positive regulation of urine volume], in Cerebral Ventricles (PMID 651014)
- [Propranolol co-treated with Dinoprostone] results in decreased positive regulation of urine volume, in Cerebral Ventricles (PMID 651014)
- Propranolol inhibits the reaction [Dinoprostone results in increased positive regulation of urine volume], in Cerebral Ventricles (PMID 651014)
- Propranolol promotes the reaction [Dinoprostone results in decreased positive regulation of urine volume], in Cerebral Ventricles (PMID 651014)
- Alprostadil inhibits the reaction [Dinoprostone results in increased positive regulation of vasoconstriction], in Liver (PMID 15278496)
- Dinoprostone results in increased positive regulation of vasoconstriction, in Liver (PMID 15278496)
- [1-Methyl-4-phenylpyridinium results in increased prostaglandin biosynthetic process] which results in increased abundance of Dinoprostone, in PC12 Cells, Neurons (PMID 31430510)
- [Aspirin results in decreased prostaglandin biosynthetic process] which results in decreased abundance of Dinoprostone, in Stomach (PMID 30885738)
- [bifenthrin results in increased prostaglandin biosynthetic process] which results in increased abundance of Dinoprostone, in Hippocampus (PMID 30102949)
- [Kainic Acid results in increased prostaglandin biosynthetic process] which results in increased abundance of Dinoprostone, in PC12 Cells, Neurons (PMID 31430510)
- oridonin inhibits the reaction [[1-Methyl-4-phenylpyridinium results in increased prostaglandin biosynthetic process] which results in increased abundance of Dinoprostone], in PC12 Cells, Neurons (PMID 31430510)
- oridonin inhibits the reaction [[Kainic Acid results in increased prostaglandin biosynthetic process] which results in increased abundance of Dinoprostone], in PC12 Cells, Neurons (PMID 31430510)
- [Sodium Fluoride affects prostaglandin biosynthetic process] which results in decreased abundance of Dinoprostone, in Cerebellum (PMID 31175943)
- [Sodium Fluoride affects prostaglandin biosynthetic process] which results in increased abundance of Dinoprostone, in Hippocampus (PMID 31175943)
- [ammonium 2,3,3,3-tetrafluoro-2-(heptafluoropropoxy)-propanoate affects prostaglandin metabolic process] which results in decreased abundance of Dinoprostone, in Liver (PMID 38583503)
- Arginine inhibits the reaction [[Indomethacin affects prostaglandin metabolic process] which results in decreased abundance of Dinoprostone], in Gastric Mucosa (PMID 37483153)
- [aristolochic acid I affects prostaglandin metabolic process] which results in increased abundance of and results in increased secretion of Dinoprostone, in Kidney Tubules, Proximal, Cell Line (PMID 36863539)
- [arsenite affects prostaglandin metabolic process] which results in increased abundance of Dinoprostone, in Aorta (PMID 34339004)
- [Benzo(a)pyrene affects prostaglandin metabolic process] which results in increased abundance of Dinoprostone, in Lung (PMID 36736873)
- [Cadmium affects prostaglandin metabolic process] which results in increased abundance of Dinoprostone, in Brain (PMID 35316447)
- cannabigerol inhibits the reaction [[Lipopolysaccharides affects prostaglandin metabolic process] which results in increased abundance of Dinoprostone], in Microglia, Cells, Cultured (PMID 22971837)
- carvacrol inhibits the reaction [[Cadmium affects prostaglandin metabolic process] which results in increased abundance of Dinoprostone], in Brain (PMID 35316447)
- [Celecoxib affects prostaglandin metabolic process] which affects the secretion of Dinoprostone, in Serum (PMID 19129380)
- [Cholesterol, Dietary affects prostaglandin metabolic process] which results in increased abundance of Dinoprostone, in Monocytes (PMID 35734936)
- [Eicosapentaenoic Acid affects prostaglandin metabolic process] which affects the secretion of Dinoprostone, in Serum (PMID 19129380)
- Estradiol inhibits the reaction [[Paraquat affects prostaglandin metabolic process] which results in increased abundance of Dinoprostone], in Hippocampus, Neurons, Cells, Cultured (PMID 32738378)
- [Ethanol affects prostaglandin metabolic process] which results in decreased abundance of Dinoprostone, in Stomach (PMID 38341112)
- [Fluorouracil affects prostaglandin metabolic process] which results in increased abundance of Dinoprostone, in Intestines (PMID 34665902)
- gossypin inhibits the reaction [[Lipopolysaccharides affects prostaglandin metabolic process] which results in increased abundance of Dinoprostone] (PMID 37148149)
- [Indomethacin affects prostaglandin metabolic process] which results in decreased abundance of Dinoprostone, in Gastric Mucosa (PMID 37483153)
- [Lipopolysaccharides affects prostaglandin metabolic process] which results in increased abundance of Dinoprostone, in Microglia, Cells, Cultured (PMID 22971837)
- [Lipopolysaccharides affects prostaglandin metabolic process] which results in increased abundance of Dinoprostone (PMID 37148149)
- Lovastatin inhibits the reaction [[Cholesterol, Dietary affects prostaglandin metabolic process] which results in increased abundance of Dinoprostone], in Monocytes (PMID 35734936)
- [Meloxicam affects prostaglandin metabolic process] which results in decreased abundance of Dinoprostone, in Testis (PMID 25034942)
- MF63 compound inhibits the reaction [[Paraquat affects prostaglandin metabolic process] which results in increased abundance of Dinoprostone], in Hippocampus, Neurons, Cells, Cultured (PMID 32738378)
- N-(2-cyclohexyloxy-4-nitrophenyl)methanesulfonamide inhibits the reaction [[Paraquat affects prostaglandin metabolic process] which results in increased abundance of Dinoprostone], in Hippocampus, Neurons, Cells, Cultured (PMID 32738378)
- [Naproxen affects prostaglandin metabolic process] which results in decreased abundance of Dinoprostone, in Testis (PMID 25034942)
- NG-Nitroarginine Methyl Ester inhibits the reaction [Arginine inhibits the reaction [[Indomethacin affects prostaglandin metabolic process] which results in decreased abundance of Dinoprostone]], in Gastric Mucosa (PMID 37483153)
- Omeprazole inhibits the reaction [[Ethanol affects prostaglandin metabolic process] which results in decreased abundance of Dinoprostone], in Stomach (PMID 38341112)
- [Paraquat affects prostaglandin metabolic process] which results in increased abundance of Dinoprostone, in Hippocampus, Neurons, Cells, Cultured (PMID 32738378)
- [[Polystyrenes results in increased abundance of Microplastics] which affects prostaglandin metabolic process] which results in decreased abundance of Dinoprostone, in Colon (PMID 39971085)
- Probenecid inhibits the reaction [[Testosterone affects prostaglandin metabolic process] which results in increased abundance of Dinoprostone], in Prostate (PMID 37352135)
- Taurodeoxycholic Acid inhibits the reaction [[Tunicamycin affects prostaglandin metabolic process] which results in increased abundance of Dinoprostone], in Liver (PMID 33527851)
- Taurodeoxycholic Acid inhibits the reaction [[Tunicamycin affects prostaglandin metabolic process] which results in increased abundance of Dinoprostone], in Kidney (PMID 33527851)
- [Telmisartan affects prostaglandin metabolic process] which results in decreased abundance of Dinoprostone, in Aorta (PMID 34339004)
- Telmisartan inhibits the reaction [[arsenite affects prostaglandin metabolic process] which results in increased abundance of Dinoprostone], in Aorta (PMID 34339004)
- [Testosterone affects prostaglandin metabolic process] which results in increased abundance of Dinoprostone, in Prostate (PMID 37352135)
- [Tunicamycin affects prostaglandin metabolic process] which results in increased abundance of Dinoprostone, in Liver (PMID 29027487, 33527851)
- [Tunicamycin affects prostaglandin metabolic process] which results in increased abundance of Dinoprostone, in Kidney (PMID 33527851)
- ursodoxicoltaurine inhibits the reaction [[Tunicamycin affects prostaglandin metabolic process] which results in increased abundance of Dinoprostone], in Liver (PMID 29027487)
- VCE-003 inhibits the reaction [[Lipopolysaccharides affects prostaglandin metabolic process] which results in increased abundance of Dinoprostone], in Microglia, Cells, Cultured (PMID 22971837)
- withaferin A inhibits the reaction [[Cholesterol, Dietary affects prostaglandin metabolic process] which results in increased abundance of Dinoprostone], in Monocytes (PMID 35734936)
- wuji wan formula inhibits the reaction [[Ethanol affects prostaglandin metabolic process] which results in decreased abundance of Dinoprostone], in Stomach (PMID 38341112)
- Aspirin inhibits the reaction [[Carrageenan results in increased prostaglandin production involved in inflammatory response] which results in increased secretion of Dinoprostone], in Subcutaneous Tissue (PMID 10101034)
- Aspirin inhibits the reaction [[Carrageenan results in increased prostaglandin production involved in inflammatory response] which results in increased secretion of Dinoprostone], in Stomach (PMID 10101034)
- [bifenthrin results in increased prostaglandin production involved in inflammatory response] which results in increased secretion of Dinoprostone, in Microglia, Cells, Cultured (PMID 29793499)
- [Carrageenan results in increased prostaglandin production involved in inflammatory response] which results in increased secretion of Dinoprostone, in Subcutaneous Tissue (PMID 10101034)
- [Carrageenan results in increased prostaglandin production involved in inflammatory response] which results in increased secretion of Dinoprostone, in Stomach (PMID 10101034)
- [Indomethacin results in increased prostaglandin production involved in inflammatory response] which results in increased secretion of Dinoprostone, in Gastric Mucosa (PMID 29523851)
- Irbesartan inhibits the reaction [[Indomethacin results in increased prostaglandin production involved in inflammatory response] which results in increased secretion of Dinoprostone], in Gastric Mucosa (PMID 29523851)
- [Ketamine co-treated with Midazolam co-treated with Valproic Acid] inhibits the reaction [[[Sarin co-treated with [Atropine co-treated with trimethylene-bis(4-hydroxyiminomethylpyridinium)]] results in increased prostaglandin production involved in inflammatory response] which results in increased abundance of Dinoprostone], in Brain (PMID 33823148)
- Midazolam inhibits the reaction [[[Sarin co-treated with [Atropine co-treated with trimethylene-bis(4-hydroxyiminomethylpyridinium)]] results in increased prostaglandin production involved in inflammatory response] which results in increased abundance of Dinoprostone], in Brain (PMID 33823148)
- Ranitidine inhibits the reaction [[Indomethacin results in increased prostaglandin production involved in inflammatory response] which results in increased secretion of Dinoprostone], in Gastric Mucosa (PMID 29523851)
- [[Sarin co-treated with [Atropine co-treated with trimethylene-bis(4-hydroxyiminomethylpyridinium)]] results in increased prostaglandin production involved in inflammatory response] which results in increased abundance of Dinoprostone, in Brain (PMID 33823148)
- triflusal inhibits the reaction [[Carrageenan results in increased prostaglandin production involved in inflammatory response] which results in increased secretion of Dinoprostone], in Subcutaneous Tissue (PMID 10101034)
- triflusal inhibits the reaction [[Carrageenan results in increased prostaglandin production involved in inflammatory response] which results in increased secretion of Dinoprostone], in Stomach (PMID 10101034)
- [Celecoxib affects prostaglandin secretion] which results in decreased secretion of Dinoprostone, in Microglia, Cell Line, Transformed (PMID 32464120)
- [montelukast affects prostaglandin secretion] which results in increased secretion of Dinoprostone, in Microglia, Cell Line, Transformed (PMID 32464120)
- [octanoic acid results in increased prostaglandin transport] which results in increased uptake of Dinoprostone, in Alveolar Epithelial Cells, Cells, Cultured (PMID 32828905)
- [Tobacco Smoke Pollution results in decreased prostaglandin transport] which results in decreased uptake of Dinoprostone, in Alveolar Epithelial Cells, Cells, Cultured (PMID 32828905)
- [Deoxycholic Acid results in increased prostanoid biosynthetic process] which results in increased abundance of Dinoprostone, in Colon, Intestinal Mucosa (PMID 6438153)
- Indomethacin inhibits the reaction [[Deoxycholic Acid results in increased prostanoid biosynthetic process] which results in increased abundance of Dinoprostone], in Colon, Intestinal Mucosa (PMID 6438153)
- [Indomethacin results in decreased prostanoid biosynthetic process] which results in decreased abundance of Dinoprostone, in Colon, Intestinal Mucosa (PMID 6438153)
- phenidone inhibits the reaction [[Deoxycholic Acid results in increased prostanoid biosynthetic process] which results in increased abundance of Dinoprostone], in Colon, Intestinal Mucosa (PMID 6438153)
- [phenidone results in decreased prostanoid biosynthetic process] which results in decreased abundance of Dinoprostone, in Colon, Intestinal Mucosa (PMID 6438153)
- 4-(5-(4-chlorophenyl)-3-(trifluoromethyl)-1H-pyrazol-1-yl)benzenesulfonamide inhibits the reaction [[Dronabinol affects prostanoid metabolic process] which results in increased secretion of Dinoprostone], in Granulosa Cells, Cells, Cultured (PMID 35588954)
- [Dronabinol affects prostanoid metabolic process] which results in increased secretion of Dinoprostone, in Granulosa Cells, Cells, Cultured (PMID 35588954)
- SC 560 inhibits the reaction [[Dronabinol affects prostanoid metabolic process] which results in increased secretion of Dinoprostone], in Granulosa Cells, Cells, Cultured (PMID 35588954)
- Dinoprostone affects regulation of blood pressure, in Cardiovascular System (PMID 6963085)
- Dinoprostone results in decreased regulation of blood pressure, in Cardiovascular System (PMID 4451765)
- Dinoprostone results in increased regulation of blood pressure, in Cardiovascular System (PMID 8014372)
- [Guanethidine co-treated with Hydralazine] inhibits the reaction [Dinoprostone results in decreased regulation of blood pressure], in Cardiovascular System (PMID 4451765)
- Indomethacin inhibits the reaction [Dinoprostone affects regulation of blood pressure], in Cardiovascular System (PMID 6963085)
- Propranolol inhibits the reaction [Dinoprostone results in increased regulation of blood pressure], in Cardiovascular System (PMID 8014372)
- Dinoprostone results in increased regulation of cell size, in Myocytes, Cardiac, Cells, Cultured (PMID 18030065)
- Dinoprostone affects regulation of heart rate, in Cardiovascular System (PMID 6963085)
- Dinoprostone results in increased regulation of heart rate, in Cardiovascular System (PMID 8014372)
- Indomethacin inhibits the reaction [Dinoprostone affects regulation of heart rate], in Cardiovascular System (PMID 6963085)
- Propranolol inhibits the reaction [Dinoprostone results in increased regulation of heart rate], in Cardiovascular System (PMID 8014372)
- [Soot affects regulation of metabolic process] which results in decreased abundance of Dinoprostone, in Serum (PMID 31437482)
- [Tobacco Smoke Pollution affects transepithelial transport] which results in decreased transport of Dinoprostone, in Alveolar Epithelial Cells, Cells, Cultured (PMID 32828905)
- bretylium inhibits the reaction [Dinoprostone promotes the reaction [Methoxamine results in increased vasoconstriction]], in Mesenteric Arteries (PMID 7470747)
- bretylium inhibits the reaction [Dinoprostone promotes the reaction [Norepinephrine results in increased vasoconstriction]], in Mesenteric Arteries (PMID 7470747)
- Dinoprostone affects the reaction [EDN1 results in increased vasoconstriction], in Kidney Medulla (PMID 7769113)
- Dinoprostone inhibits the reaction [EDN3 results in increased vasoconstriction], in Kidney Medulla (PMID 7769113)
- Dinoprostone inhibits the reaction [Norepinephrine results in increased vasoconstriction], in Arteries (PMID 6382148)
- Dinoprostone inhibits the reaction [Serotonin results in increased vasoconstriction], in Arteries (PMID 6382148)
- Dinoprostone promotes the reaction [AGT results in increased vasoconstriction], in Kidney, Arterioles (PMID 2115739)
- Dinoprostone promotes the reaction [Methoxamine results in increased vasoconstriction], in Mesenteric Arteries (PMID 7470747)
- Dinoprostone promotes the reaction [Norepinephrine results in increased vasoconstriction], in Kidney, Arterioles (PMID 2115739)
- Dinoprostone promotes the reaction [Norepinephrine results in increased vasoconstriction], in Mesenteric Arteries (PMID 7470747)
- Dinoprostone results in increased vasoconstriction, in Kidney (PMID 6293842)
- Dinoprostone results in increased vasoconstriction, in Kidney, Arterioles (PMID 2115739)
- Reserpine promotes the reaction [Dinoprostone promotes the reaction [Methoxamine results in increased vasoconstriction]], in Mesenteric Arteries (PMID 7470747)
- Reserpine promotes the reaction [Dinoprostone promotes the reaction [Norepinephrine results in increased vasoconstriction]], in Mesenteric Arteries (PMID 7470747)
- 4-(3-Butoxy-4-methoxybenzyl)-2-imidazolidinone promotes the reaction [Dinoprostone results in increased vasodilation], in Kidney (PMID 10747002)
- Dinoprostone results in increased vasodilation, in Kidney (PMID 10747002)
